Reaction: Sulfite + Glycine oxidase <-> Enzyme-ligand complex (SABIO-RK)

Bacillus subtilis: enzyme, thiO (O31616). Source: Glycine oxidase from Bacillus subtilis: role of histidine 244 and methionine 261 (PMID 17573175).
  Glycine oxidase + Sulfite => Enzyme-ligand complex